PaaR regulon
Xanthobacter autotrophicus Py2, RegPrecise 3

Biological process: Phenylacetic acid degradation
Effector: Phenylacetyl-CoA
Regulator family: TetR
Regulator locus tag: Xaut_0894
Regulog: PaaR - Rhizobiales
Regulator type: Transcription factor
Regulation mode: repressor
Size: 19 genes in 4 operons
Method: comparative genomics reconstruction; positions are relative to the first gene's start codon

Regulated operons:
Operon paaR-paaX-paaA-paaB-paaC-paaD-paaE
  Sites: ATTGACCGACCGGATGGTCAAT at -118 (score 6.7); ATTGATCGACCAGACGGACAAT at -60 (score 5.3)
  paaR (Xaut_0894): Transcriptional regulator of phenylacetic acid degradation, TetR family
  paaX (Xaut_0895): Phenylacetic acid degradation operon negative regulatory protein PaaX
  paaA (Xaut_0896): Phenylacetate-CoA oxygenase, PaaA subunit
  paaB (Xaut_0897): Phenylacetate-CoA oxygenase, PaaB subunit
  paaC (Xaut_0898): Phenylacetate-CoA oxygenase, PaaC subunit
  paaD (Xaut_0899): Phenylacetate-CoA oxygenase, PaaD subunit
  paaE (Xaut_0900): Probable phenylacetic acid degradation NADH oxidoreductase paaE (EC 1.-.-.-)
Operon paaF-paaY-paaK
  Site: ATTAACCGATCGATCGGTTAAT at -60 (score 6.2)
  paaF (Xaut_0903): Enoyl-CoA hydratase (EC 4.2.1.17)
  paaY (Xaut_0902): thioesterase superfamily protein
  paaK (Xaut_0901): Phenylacetate-coenzyme A ligase (EC 6.2.1.30)
Operon paaZ-paaJ-fadB-paaZ
  Site: ATTAACCGATCGATCGGTTAAT at -166 (score 6.2)
  paaZ (Xaut_0904): Aldehyde dehydrogenase (EC 1.2.1.3), PaaZ
  paaJ (Xaut_0905): Beta-ketoadipyl CoA thiolase (EC 2.3.1.-)
  fadB (Xaut_0906): 3-hydroxyacyl-CoA dehydrogenase NAD-binding
  paaZ (Xaut_0907): Aldehyde dehydrogenase (EC 1.2.1.3), PaaZ
Operon livK-livH-livF-livM1-livM2
  Sites: ATTGTCCGTCTGGTCGATCAAT at -175 (score 5.3); ATTGACCATCCGGTCGGTCAAT at -117 (score 6.7)
  livK (Xaut_0893): Putative branched-chain amino acid ABC transporter, substrate-binding component
  livH (Xaut_0892): Putative branched-chain amino acid ABC transporter, permease component
  livF (Xaut_0891): Putative branched-chain amino acid ABC transporter, permease component 2
  livM1 (Xaut_0890): utative branched-chain amino acid ABC transporter, ATPase component 1
  livM2 (Xaut_0889): utative branched-chain amino acid ABC transporter, ATPase component 2
